Angelicin (cpd05956) in ModelSEED biochemistry

formula C11H6O3, charge 0, mass 186.0; SMILES O=c1ccc2ccc3occc3c2o1; InChIKey XDROKJSWHURZGO-UHFFFAOYSA-N

Synonyms: 2H-furo[2,3-h]chromen-2-one; Isopsoralen

KEGG C09060; MetaCyc CPD-9815; ChEBI 28928

Formed in:
- NADPH + O2 + H+ + (+)-Columbianetin => 2 H2O + NADP + Acetone + Angelicin (rxn15897, EC 1.14.13.115)
- NADPH + O2 + H+ + Columbianetin => 2 H2O + NADP + Acetone + Angelicin (rxn25768, EC 1.14.13.115)
- O2 + Columbianetin + Reduced flavin <=> 2 H2O + H+ + Acetone + Angelicin + Flavin (rxn42636, EC 1.14.14.148)
- O2 + (+)-Columbianetin + reduced [NADPH--hemoprotein reductase] <=> 2 H2O + H+ + Acetone + Angelicin + oxidized [NADPH--hemoprotein reductase] (rxn49795)
Consumed in:
- Angelicin => Sphondin (rxn25770)
- Angelicin => Pimpinellin (rxn25771)